A glycan

Properties
Mass: 514.5
Composition: (Glc3Ac)1 (LRha)2

The glycan described above: (Glc3Ac)1 (LRha)2
KEGG glycan G08795

Cross-references
CCSD
GlyTouCan: G11863ZJ
JCGGDB: JCGG-STR014261
